Escherichia coli K-12 MG1655: enzymatic reactions outside pathways, EC 4.1

Source: EcoCyc

Reactions:
- L-allo-threonine <=> glycine + acetaldehyde (EC 4.1.2.48, 4.1.2.49; LTAA-RXN)
   enzyme: L-allo-threonine aldolase, encoded by ltaE (b0870); cofactors: pyridoxal 5'-phosphate; Km L-allo-threonine 52 µM; evidence: experimental, PMID 9692922, 11737206, 21119630
- DL-allothreonine => acetaldehyde + glycine (EC 4.1.2; RXN0-5234)
   enzyme: allothreonine acetaldehyde-lyase (glycine-forming), encoded by glyA (b2551); cofactors: pyridoxal 5'-phosphate; Km 3-phenylserine 50000 µM, L-threonine 12000 µM, acetaldehyde 7100 µM, glycine 25000 µM, DL-allothreonine 1500 µM; kcat DL-allothreonine 0.5 /s; evidence: experimental, PMID 3891721, 3512553, 1731867, 1517215, 10858298, 17341210, 17597243, 19909338, 20514546, 19883126. Note: The kcat of the reaction is 30 [PMID 3512553].
- L-threo-3-phenylserine <=> benzaldehyde + glycine (EC 4.1.2.26; PHENYLSERINE-ALDOLASE-RXN)
   enzyme: phenylserine aldolase, encoded by ltaE (b0870); cofactors: pyridoxal 5'-phosphate; activated by L-erythro-3-phenylserine; Km L-threo-3-phenylserine 120 µM; evidence: experimental, PMID 9692922, 11737206
- a dimer of adjacent 2'-deoxycytidines in DNA + hν => two adjacent 2'-deoxycytidines in DNA (EC 4.1.99.3; RXN-19242)
   enzyme: deoxyribodipyrimidine photolyase, encoded by phr (b0708); evidence: experimental, PMID 6363715. Note: Cyclobutane cytosine dimers (C/C) are repaired slowly compared to cyclobutane thymine dimers (T/T) [PMID 1716150].
- an intrastrand non-adjacent cyclobutane thymidine dimer in DNA + hν => a DNA with nonadjacent thymidines (EC 4.1.99.3; RXN-20897)
   enzyme: deoxyribodipyrimidine photolyase, encoded by phr (b0708); evidence: experimental, PMID 7899506
- H+ + oxaloacetate => pyruvate + CO2 (EC 4.1.1.112; OXALODECARB-RXN)
   enzyme: oxaloacetate decarboxylase, encoded by eda (b1850); evidence: experimental, PMID 4560498. Note: The oxaloacetate decarboxylase activity of KHG/KDPG aldolase is lost when the enzyme is incubated with pyruvate or glyoxylate in the presence of borohydride. This also occurs for the enzyme's KHG aldolase activity, suggesting use of the same active site [PMID 4560498].
- (4S)-4-hydroxy-2-oxoglutarate <=> glyoxylate + pyruvate (EC 4.1.3.42; RXN-13990)
   enzyme: 2-keto-4-hydroxyglutarate aldolase, encoded by eda (b1850); inhibited by 4-mercuriphenylsulfonate, iodoacetate, 3-bromopyruvate, acetaldehyde (competitive), hydroxypyruvate (competitive), glyoxylate (competitive), N-ethylmaleimide, citrate (competitive), (4R)-4-hydroxy-2-oxoglutarate (competitive), pyruvate (competitive); Km (4S)-4-hydroxy-2-oxoglutarate 2400 µM; evidence: experimental, PMID 1339418, 4560498. Note: In vitro, KHG/KDPG aldolase catalyzes a reversible, stereoselective KDG aldolase reaction (aldol cleavage/aldol condensation) [PMID 11094340, 1098660]. The physiological role of the KDG aldolase activity remains uncertain, although it may function in glyoxylate detoxification (in [PMID 15659677]).  The aldol condensation reaction is inhibited by a number of anions including halides and substrate analogs [PMID 7016177]. The stereoisomer (4R)-4-hydroxy-2-oxoglutarate is a very poor substrate [PMID 4560498].  Activity loss occurs when the enzyme is incubated with pyruvate, glyoxylate, or their analogs in the presence of borohydride suggesting that 2-keto-4-hydroxyglutarate, pyruvate, and glyoxylate compete for the same active site. Incubation with glyoxylate, but not pyruvate, in the presence of cyanide causes irreversible inactivation [PMID 4560498].
- 2-dehydro-3-deoxy-D-gluconate <=> D-glyceraldehyde + pyruvate (EC 4.1.2.51; DHDOGALDOL-RXN)
   enzyme: 2-dehydro-3-deoxygluconate aldolase, encoded by yagE (b0268); evidence: author statement, PMID 21294156
- H+ + oxalyl-CoA => CO2 + formyl-CoA (EC 4.1.1.8; OXALYL-COA-DECARBOXYLASE-RXN)
   enzyme: oxalyl-CoA decarboxylase, encoded by oxc (b2373); inhibited by coenzyme A (competitive); Km oxalyl-CoA 4.8 µM; kcat oxalyl-CoA 60.7 /s; evidence: experimental, PMID 20553497
- 4-hydroxy-L-threonine <=> glycolaldehyde + glycine (EC 4.1.2.48; RXN0-6563)
   enzyme: 4-hydroxy-L-threonine aldolase, encoded by ltaE (b0870); cofactors: pyridoxal 5'-phosphate; Km 4-hydroxy-L-threonine 27 µM; evidence: experimental, PMID 21119630. Note: In the reverse aldol condensation reaction the enzyme produces 4-hydroxy-L-threonine and 4-hydroxy-L-allo-threonine in a ratio of 1.0:0.7 [PMID 21119630].
- 2-dehydro-3-deoxy-D-arabinonate <=> glycolaldehyde + pyruvate (EC 4.1.2.28; 4.1.2.28-RXN)
   enzyme: 2-dehydro-3-deoxy-D-pentonate aldolase, encoded by yjhH (b4298); evidence: experimental, PMID 23233208
   enzyme: 2-dehydro-3-deoxy-D-pentonate aldolase, encoded by yagE (b0268); evidence: experimental, PMID 23233208, 29392388
- 2-dehydro-3-deoxy-L-rhamnonate <=> pyruvate + (S)-lactaldehyde (EC 4.1.2.53; RXN0-5433)
   enzyme: 2-keto-3-deoxy-L-rhamnonate aldolase, encoded by yfaU (b2245); cofactors: Mg2+; Km (4S)-4-hydroxy-2-oxoheptanedioate 150 µM, 2-dehydro-3-deoxy-L-mannonate 140 µM, 2-dehydro-3-deoxy-L-rhamnonate 78 µM; kcat (4S)-4-hydroxy-2-oxoheptanedioate 0.54 /s, 2-dehydro-3-deoxy-L-mannonate 0.3 /s, 2-dehydro-3-deoxy-L-rhamnonate 0.4 /s; evidence: experimental, PMID 18754693, 18754683. Note: Although Ni2+ is unlikely to be the physiologically relevant metal cofactor, the enzyme shows higher turnover with Ni2+ present than with Mg2+ [PMID 18754683].
- a dimer of adjacent thymidines in DNA + hν => two adjacent thymidines in DNA (EC 4.1.99.3; RXN-19245)
   enzyme: deoxyribodipyrimidine photolyase, encoded by phr (b0708); cofactors: FADH, a 5,10-methenyltetrahydrofolate; evidence: experimental, PMID 6363715
- (S)-malate + H+ => (S)-lactate + CO2 (EC 4.1.1.101; RXN-16819)
   enzyme: malolactic enzyme, encoded by maeB (b2463); activated by NADPH; evidence: experimental, PMID 33824210
- citrate => acetate + oxaloacetate (EC 4.1.3.6; CITLY-RXN)
   enzyme: citrate lyase, encoded by citE (b0616) + citF (b0615) + citD (b0617); cofactors: 2'-(5''-phosphoribosyl)-3'-dephospho-CoA; inhibited by MoO2-molybdopterin cofactor, oxaloacetate, L-dithiothreitol; evidence: experimental, PMID 3555623
- L-tryptophan + H2O => ammonium + indole + pyruvate (EC 4.1.99.1; TRYPTOPHAN-RXN)
   enzyme: tryptophanase, encoded by tnaA (b3708); cofactors: pyridoxal 5'-phosphate; activated by ammonium, K+, Rb+; inhibited by Na+, Li+; Km indole 19 µM, L-tryptophan 120 µM; kcat L-tryptophan 6.8 /s; evidence: experimental, PMID 6268608, 14017164, 14255696, 4573978, 4594500, 4607014, 1091651, 2659590, 22852771. Note: The enzyme binds one molecule of PLP per subunit; the Km for PLP is 0.42 µM [PMID 1091651]. K+ is required for activity and tight PLP binding [PMID 1091651, 2502187].   The catalytic properties of the tryptophanase from E. coli B have been studied earlier; e.g. [PMID 5338506, 4556453, 334760] and many subsequent publications, mainly from the Snell and Tokushige laboratories. It was later shown that the amino acid sequence of the K-12 and B enzymes is identical [PMID 2502187]. At high concentrations of pyruvate and ammonia, the reaction is reversible in vitro [PMID 4556453]; however, the physiological relevance of the reverse reaction is unclear.
- β-D-fructofuranose 6-phosphate <=> dihydroxyacetone + D-glyceraldehyde 3-phosphate (EC 4.1.2; RXN0-313)
   enzyme: fructose-6-phosphate aldolase, encoded by fsaA (b0825); inhibited by glycerol (uncompetitive), phosphate (competitive), acetylacetone (irreversible), aldehydo-D-arabinose 5-phosphate (competitive), keto-D-tagatose 6-phosphate (irreversible); Km glycolaldehyde 197 µM, aldehydo-D-arabinose 5-phosphate 650 µM, aldehydo-D-arabinose 5-phosphate 561 µM, acetol 11000 µM, dihydroxyacetone 40000 µM, dihydroxyacetone 32000 µM, acetol 17400 µM, dihydroxyacetone 31000 µM, β-D-fructofuranose 6-phosphate 19000 µM, β-D-fructofuranose 6-phosphate 12000 µM, dihydroxyacetone 62000 µM, β-D-fructofuranose 6-phosphate 9000 µM, D-glyceraldehyde 3-phosphate 800 µM, dihydroxyacetone 35000 µM; kcat aldehydo-D-arabinose 5-phosphate 3.6 /s, acetol 0.82 /s, 1-hydroxy-2-butanone 0.63 /s, dihydroxyacetone 1.31 /s, dihydroxyacetone 8 /s, β-D-fructofuranose 6-phosphate 2.3 /s, dihydroxyacetone 7.6 /s, β-D-fructofuranose 6-phosphate 1.3 /s; evidence: experimental, PMID 11120740, 18687684, 21290439, 27050126, 30204427, 19554584, 17985886, 31850327. Note: The enzyme has a broad temperature optimum and is active between 20 and 75°C. Aldol formation is catalyzed at a faster rate than the cleavage reaction [PMID 11120740].  The catalytic lysine residue has a pKa of 5.5.
   enzyme: fructose-6-phosphate aldolase, encoded by fsaB (b3946); Km glycolaldehyde 280 µM, acetol 15000 µM, dihydroxyacetone 27000 µM, D-glyceraldehyde 3-phosphate 650 µM, β-D-fructofuranose 6-phosphate 6700 µM; kcat glycolaldehyde 11 /s, acetol 650 /s, dihydroxyacetone 41 /s, D-glyceraldehyde 3-phosphate 40 /s, β-D-fructofuranose 6-phosphate 7.3 /s; evidence: experimental, PMID 11120740
